Organism: Homo sapiens
Source: miRTarBase
Content: experimentally tested microRNA to target interactions; genes are those of the organism named

Weak evidence from HITS-CLIP, PMID 19536157 (3):
- GCH1 (GTP cyclohydrolase 1)
- UBL4A (ubiquitin like 4A)
- NDUFAF7 (NADH:ubiquinone oxidoreductase complex assembly factor 7)

Weak evidence from HITS-CLIP, PMID 23313552 (4):
- SPTBN2 (spectrin beta, non-erythrocytic 2)
- EMP2 (epithelial membrane protein 2)
- ALDH1A3 (aldehyde dehydrogenase 1 family member A3)
- REL (REL proto-oncogene, NF-kB subunit)

Weak evidence from HITS-CLIP, PMID 23824327 (6):
AFAP1 SEPTIN9 CD44 UGT3A1 CRISPLD2 RBMS2

Weak evidence from HITS-CLIP, PMID 24906430 (1):
- FAM241A (family with sequence similarity 241 member A)

Weak evidence from HITS-CLIP, PMID 27418678 (1):
LPIN1

Weak evidence from HITS-CLIP, PMID 28735896 (1):
- DLK1 (delta like non-canonical Notch ligand 1)

Weak evidence from PAR-CLIP, PMID 20371350 (11):
SOX4 LRRC58 EXOC8 PRDM6 ZNF507 RNF11 HNRNPL SLC7A1 PGGT1B SPTY2D1 SLC28A1

Weak evidence from PAR-CLIP, PMID 21572407 (6):
BAZ2A CREBL2 GATA6 NUCLEOLIN SLC71A2 UBE2A

Weak evidence from PAR-CLIP, PMID 22012620 (11):
MINDY2, CCNT1, ANGPTL3, MKNK2, PARP15, SULT1B1, DNAJB4, DCAKD, LINC00598, TOGARAM2, GPR137C

Weak evidence from PAR-CLIP, PMID 22100165 (2):
- MYPN (myopalladin)
- PRSS12 (serine protease 12)

Weak evidence from PAR-CLIP, PMID 23446348 (7):
GAS1, PURG, REST, SRPK1, TOR1AIP2, VAV3, ZRSR2P1

Weak evidence from PAR-CLIP, PMID 23592263 (13):
- ATG2A (autophagy related 2A)
- B2M (beta-2-microglobulin)
- CALM3 (calmodulin 3)
- G3BP1 (G3BP stress granule assembly factor 1)
- JOSD1 (Josephin domain containing 1)
- MATR3 (matrin 3)
- NUFIP2 (nuclear FMR1 interacting protein 2)
- RCC2 (regulator of chromosome condensation 2)
- RNF168 (ring finger protein 168)
- SFXN1 (sideroflexin 1)
- SLC20A1 (solute carrier family 20 member 1)
- ZBTB33 (zinc finger and BTB domain containing 33)
- ZBTB45 (zinc finger and BTB domain containing 45)

Weak evidence from PAR-CLIP, PMID 24398324 (3):
- CCDC50 (coiled-coil domain containing 50)
- PLCG2 (phospholipase C gamma 2)
- RNF44 (ring finger protein 44)

Weak evidence from PAR-CLIP, PMID 26701625 (4):
- POTEM (POTE ankyrin domain family member M)
- RAB1B (RAB1B, member RAS oncogene family)
- POTEG (POTE ankyrin domain family member G)
- STIP1 (stress induced phosphoprotein 1)

Weak evidence from PAR-CLIP, PMID 27292025 (12):
AGAP9, AIG1, FUS, GRK4, KDELR1, LZIC, NUDCD2, OCLN, PPIA, SRP19, STX1B, ZFAND5

microRNA: hsa-miR-4802-3p
